Pathway interactions among HGF/c-Met, PI3K/Akt, and Notch signaling pathways
Activation of Notch-Mediated Protective Signaling in the Myocardium. Natalie A. Gude, et al. Circ Res. ;102(9):1025-1035. PMC3760732, F8

Schematic representation of pathway interactions among HGF/c-Met, PI3K/Akt, and Notch signaling pathways. Activation of Notch receptor (red) by Delta/Jagged ligands (green) results in translocation of NICD (red oval) to the nucleus (purple), where Hes1 repressor (black) is upregulated, leading to downregulation of PTEN and c-Met transcription., NICD also induces proliferative signaling (green box). Activation of c-Met receptor (brown) by ligand HGF (yellow oval) stimulates PI3K (pink) and pAkt (blue) signaling. Phospho-Akt may interact with NICD in the nucleus, potentially increasing expression of Delta/Jagged ligands.

Automatic matches of the figure's words to Homo sapiens gene names (unchecked): HGF, HES1, PTEN
